EC 3.4.16.4: serine-type D-Ala-D-Ala carboxypeptidase (BRENDA) (part 2 of 4)
Reaction: Preferential cleavage: (Ac)2-L-Lys-D-Ala-/-D-Ala. Also transpeptidation of peptidyl-alanyl moieties that are N-acyl substituents of D-alanine

Eng, G.Y.; Maxwell, R.J. Effect of immobilization on the penicillin binding and reactivity properties of DD-peptidase from Streptomyces R61 (1996), J. Mol. Recognit., 9, 706-714.
Organisms: Streptomyces sp.
Inhibitors (-): penicillin G
Organism: R61

Cabaret, D.; Liu, J.; Wakselman, M.; Pratt, R.F.; Xu, Y. Functionalized depsipeptides, substrates and inhibitors of beta-lactamases and DD-peptidases (1994), Bioorg. Med. Chem. Lett., 2, 757-771.
Organisms: Streptomyces sp.
Protein: R61
Inhibitors (-): depsipeptides; inhibition studies

Kelly, J.A.; Kuzin, A.P. The refined crystallographic structure of a DD-peptidase penicillin-target enzyme at 1.6 A resolution (1995), J. Mol. Biol., 254, 223-236.
Organisms: Streptomyces sp.
Protein: P15555 (R61)
Localisation: membrane

Kelly, J.A.; Waley, S.G.; Adam, M.; Frere, J.M. Crystalline enzyme kinetics: activity of the Streptomyces R61 D-alanyl-D-alanine peptidase (1992), Biochim. Biophys. Acta, 1119, 256-260.
Organisms: Streptomyces sp.
Protein: R61
Substrates and products: hippuryl-mercaptoacetic acid -> hippuric acid + mercaptoacetate
KM: 0.12 mM for hippuryl-mercaptoacetic acid (crystal and solution)

Wu, Z.; Walsh, C. Dithiol compounds: Potent, time-dependent inhibitors of VanX, a zinc-dependent D,D-dipeptidase required for vancomycin resistance in Enterococcus faecium (1996), J. Am. Chem. Soc., 118, 1785-1786.
Organisms: Enterococcus faecium
Substrates and products: D-Ala-D-Ala + H2O -> D-Ala + D-Ala; not D-Ala-D-lactate
Inhibitors (-): 1,2-Ethanedithiol; 1,3-propanedithiol; 2,3-dimercapto-1-propane-sulfonic acid; 2,3-dimercapto-1-propanol; D-cysteine; dithiothreitol; L-cysteine; Mercaptosuccinic acid; inhibition studies; thiosalicylic acid

Kariyama, R.; Massidda, O.; Daneo-Moore, L.; Shockman, G.D. Properties of cell wall-associated DD-carboxypeptidase of Enterococcus hirae (Streptococcus faecium) ATCC 9790 extracted with alkali (1990), J. Bacteriol., 172, 3718-3724.
Organisms: Enterococcus hirae
Protein: ATCC 9790
Substrates and products: Nalpha,Nepsilon-diacetyl-L-Lys-D-Ala-D-Ala + H2O -> Nalpha,Nepsilon-diacetyl-L-Lys-D-Ala + D-alanine
Inhibitors (-): benzylpenicillin
Localisation: extracellular; membrane

Erpicum, T.; Granier, B.; Delcour, M.; Lenzini, V.M.; Nguyen-Disteche, M.; Dusart, J.; Frere, J.M. Enzyme production by genetically engineered Streptomyces strains: Influence of culture conditions (1990), Biotechnol. Bioeng., 35, 719-726.
Organisms: Streptomyces sp.
Substrates and products: Nalpha,Nepsilon-diacetyl-L-Lys-D-Ala-D-Ala + H2O -> Nalpha,Nepsilon-diacetyl-L-Lys-D-Ala + D-alanine
Cloning: overexpression in Streptomyces lividans

Anderson, J.W.; Pratt, R.F. Dipeptide binding to the extended active site of the Streptomyces R61 D-alanyl-D-alanine-peptidase: the path to a specific substrate (2000), Biochemistry, 39, 12200-12209.
Organisms: Streptomyces sp. R61
Substrates and products: Gly-gamma-L-Glu-D-Ala-D-Ala + H2O -> Gly-gamma-L-Glu-D-Ala + D-Ala; Gly-L-alpha-amino-epsilon-pimelyl-D-Ala-D-Ala + H2O -> Gly-L-alpha-amino-epsilon-pimelyl-D-Ala + D-Ala
KM: 0.0079 mM for Gly-L-alpha-amino-epsilon-pimelyl-D-Ala-D-Ala; 0.86 mM for Gly-gamma-L-Glu-D-Ala-D-Ala
kcat: 12.8 s-1 for Gly-gamma-L-Glu-D-Ala-D-Ala; 69 s-1 for Gly-L-alpha-amino-epsilon-pimelyl-D-Ala-D-Ala

Silvaggi, N.R.; Anderson, J.W.; Brinsmade, S.R.; Pratt, R.F.; Kelly, J.A. The crystal structure of phosphonate-inhibited D-Ala-D-Ala peptidase reveals an analogue of a tetrahedral transition state (2003), Biochemistry, 42, 1199-1208.
Organisms: Streptomyces sp.
Protein: P15555
Natural substrates and products: the enzyme is responsible for the final peptidoglycan cross-linking step in bacterial cell wall biosynthesis
Substrates and products: specific substrate binding to the peptidase induces a conformational change in the active site that places Ser62 in an optimal position for catalysis. This activated conformation relaxes as the reaction proceeds
Inhibitors (-): phenyl glycyl-L-alpha-aminopimelyl-epsilon-(D-2-aminoethyl)phosphonate
Crystal structure: hanging drop vapor diffusion, crystal structure of the phosphonal enzyme. The 1.1 A resolution structure of the enzyme in complex with phenyl glycyl-L-alpha-aminopimelyl-epsilon-(D-2-aminoethyl)phosphonate shows that the inhibitor is phosphorylated by the catalytic Ser62

Rhazi, N.; Charlier, P.; Dehareng, D.; Engher, D.; Vermeire, M.; Frere, J.M.; Nguyen-Disteche, M.; Fonze, E. Catalytic mechanism of the Streptomyces K15 DD-transpeptidase/penicillin-binding protein probed by site-directed mutagenesis and structural analysis (2003), Biochemistry, 42, 2895-2906.
Organisms: Streptomyces sp.
Protein: P39042 (K15)
Substrates and products: benzoyl-D-Ala-thioglycolate + H2O -> ?; benzoyl-Gly-thioglycolate + H2O -> ?; benzoyl-Gly-thiolactate + H2O -> ?; N-alpha-acetyl-L-Lys-D-Ala-thiolactate + H2O -> ?; Nalpha,Nepsilon-diacetyl-L-Lys-D-Ala-D-Ala + H2O -> Nalpha,Nepsilon-diacetyl-L-Lys-D-Ala + D-Ala; Nalpha,Nepsilon-diacetyl-L-Lys-D-Ala-thiolactate + H2O -> ?; Nalpha-Acetyl-L-Lys-D-Ala-D-Ala + H2O -> Nalpha-Acetyl-L-Lys-D-Ala + D-Ala; phenylacetyl-D-Ala-thioglycolate + H2O -> ?; phenylacetyl-D-Ala-thiolactate + H2O -> ?
KM: 0.22 mM for benzoyl-Gly-thiolactate (pH 7.2, 37°C, wild-type enzyme); 0.3 mM for benzoyl-Gly-thiolactate (pH 7.2, 37°C, mutant enzyme C98A); 0.35 mM for Nalpha,Nepsilon-Diacetyl-L-Lys-D-Ala-D-Ala (above, pH 7.2, 37°C, mutant enzyme C98A); 0.4 mM for N-alpha-acetyl-L-Lys-D-Ala-thiolactate (pH 7.2, 37°C, wild-type enzyme); 0.6 mM for Nalpha-acetyl-L-Lys-D-Ala-thiolactate (pH 7.2, 37°C, mutant enzyme C98A); 0.8 mM for benzoyl-Gly-thioglycolate (pH 7.2, 37°C, mutant enzyme C98A); 1 mM for benzoyl-Gly-thiolactate (pH 7.2, 37°C, mutant enzyme K38H); 1.2 mM for phenylacetyl-D-Ala-thiolactate (pH 7.2, 37°C, mutant enzyme C98A); 1.2 mM for phenylacetyl-D-Ala-thiolactate (pH 7.2, 37°C, wild-type enzyme); 1.3 mM for benzoyl-D-Ala-thioglycolate (pH 7.2, 37°C, mutant enzyme C98A); 1.5 mM for benzoyl-D-Ala-thioglycolate (pH 7.2, 37°C, wild-type enzyme); 2 mM for Nalpha,Nepsilon-diacetyl-L-Lys-D-Ala-thiolactate (pH 7.2, 37°C, mutant enzyme C98A); 2.4 mM for phenylacetyl-D-Ala-thioglycolate (pH 7.2, 37°C, mutant enzyme K38H); 3 mM for phenylacetyl-D-Ala-thioglycolate (above, pH 7.2, 37°C, mutant enzyme C98A); 3 mM for phenylacetyl-D-Ala-thioglycolate (above, pH 7.2, 37°C, wild-type enzyme); 3 mM for Nalpha,Nepsilon-diacetyl-L-Lys-D-Ala-thiolactate (above, pH 7.2, 37°C, wild-type enzyme); 3 mM for benzoyl-Gly-thioglycolate (above, pH 7.2, 37°C, wild-type enzyme); 6.2 mM for Nalpha,Nepsilon-Diacetyl-L-Lys-D-Ala-D-Ala (pH 7.2, 37°C, wild-type enzyme); 9.4 mM for Nalpha-Acetyl-L-Lys-D-Ala-D-Ala (pH 7.2, 37°C, wild-type enzyme); 30 mM for Nalpha-Acetyl-L-Lys-D-Ala-D-Ala (pH 7.2, 37°C, mutant enzyme C98A)
kcat: 0.006 s-1 for benzoyl-Gly-thiolactate (pH 7.2, 37°C, mutant enzyme K38H); 0.015 s-1 for phenylacetyl-D-Ala-thioglycolate (pH 7.2, 37°C, mutant enzyme K38H); 0.017 s-1 for benzoyl-Gly-thiolactate (pH 7.2, 37°C, wild-type enzyme); 0.024 s-1 for benzoyl-Gly-thioglycolate (above, pH 7.2, 37°C, wild-type enzyme); 0.08 s-1 for benzoyl-Gly-thiolactate (pH 7.2, 37°C, mutant enzyme C98A); 0.08 s-1 for benzoyl-Gly-thioglycolate (pH 7.2, 37°C, mutant enzyme C98A); 0.1 s-1 for N-alpha-acetyl-L-Lys-D-Ala-thiolactate (pH 7.2, 37°C, wild-type enzyme); 0.11 s-1 for benzoyl-D-Ala-thioglycolate (pH 7.2, 37°C, wild-type enzyme); 0.13 s-1 for Nalpha-Acetyl-L-Lys-D-Ala-D-Ala (pH 7.2, 37°C, mutant enzyme C98A); 0.2 s-1 for Nalpha,Nepsilon-Diacetyl-L-Lys-D-Ala-D-Ala (above, pH 7.2, 37°C, mutant enzyme C98A); 0.3 s-1 for benzoyl-D-Ala-thioglycolate (pH 7.2, 37°C, mutant enzyme C98A); 0.3 s-1 for Nalpha,Nepsilon-Diacetyl-L-Lys-D-Ala-D-Ala (pH 7.2, 37°C, wild-type enzyme); 0.43 s-1 for Nalpha,Nepsilon-diacetyl-L-Lys-D-Ala-thiolactate (above, pH 7.2, 37°C, wild-type enzyme); 0.45 s-1 for Nalpha-Acetyl-L-Lys-D-Ala-D-Ala (pH 7.2, 37°C, wild-type enzyme); 0.5 s-1 for phenylacetyl-D-Ala-thioglycolate (above, pH 7.2, 37°C, wild-type enzyme); 0.6 s-1 for phenylacetyl-D-Ala-thiolactate (pH 7.2, 37°C, wild-type enzyme); 0.8 s-1 for N-alpha-acetyl-L-Lys-D-Ala-thiolactate (pH 7.2, 37°C, mutant enzyme C98A); 0.87 s-1 for phenylacetyl-D-Ala-thioglycolate (above, pH 7.2, 37°C, mutant enzyme C98A); 1.1 s-1 for Nalpha,Nepsilon-diacetyl-L-Lys-D-Ala-thiolactate (pH 7.2, 37°C, mutant enzyme C98A); 2.2 s-1 for phenylacetyl-D-Ala-thiolactate (pH 7.2, 37°C, mutant enzyme C98A); 6.08 s-1 for phenylacetyl-D-Ala-thioglycolate (above, pH 7.2, 37°C, mutant enzyme C98A)
Localisation: cytoplasm (mutant enzyme S96A is produced in cytoplasm of Escherichia coli); extracellular (mutant enzymes K38H, C98A and C98N are produced in culture medium of Streptomyces lividans)
Variants: C98A (half-life at 72°C increases to 13 min, compared to 10 min for the wild-type enzyme. Half-life at 60°C increases to 220 min compared to 170 min for the wild-type enzyme. The value of the second-order acylation rate constant is not very different from those of the wild-type enzyme with the exception of the cephalotin, oxacillin and piperacillin values which are increased 5-10fold); C98N (half-life at 72°C decreases to 6 min, compared to 10 min for the wild-type enzyme. Half-life at 60°C decreases to 30 min compared to 170 min for the wild-type enzyme. The acylation rate constants by most of the beta-lactams are increased 10-70fold compared to the wild-type enzyme. The deacylation rate constant values als increases); K38H (half-life at 72°C decreases to 3.5 min, compared to 10 min for the wild-type enzyme. The mutant enzyme fails to bind beta-lactams); S96A (half-life at 72°C decreases to 8 min, compared to 10 min for the wild-type enzyme. Half-life at 60°C decreases to 120 min compared to 170 min for the wild-type enzyme. The mutant enzyme is inactive in terms of beta-lactam binding with the exception of cefoxitin, for which a residual activity is detected.The value of the second-order acylation rate constant is decreased by a factor of 3000, and that of the deacylation rate constant is decreased 120fold)
Thermal stability: 60 °C (half-lives: 120 min for mutant S96A, 220 min for mutant C98A, 30 min for mutant C98N and 170 min for the wild-type enzyme); 72 °C (half-lives: 3.5 min for mutant K38H, 8 min for mutant S96A, 6 min for mutant C98A, 13 min for mutant enzyme C98A and 10 min for the wild-type enzyme)
Crystal structure: hanging drop vapor diffusion method. Mutant enzymes S96A, K38H, C98A and C98N are produced in culture medium of Streptomyces lividans
Cloning: mutant enzyme S96A is produced in cytoplasm of Escherichia coli. Mutant enzymes K38H, C98A and C98N are produced in culture medium of Streptomyces lividans
Names used: DD-transpeptidase/penicillin-binding protein

Stefanova, M.E.; Davies, C.; Nicholas, R.A.; Gutheil, W.G. pH, inhibitor, and substrate specificity studies on Escherichia coli penicillin-binding protein 5 (2002), Biochim. Biophys. Acta, 1597, 292-300.
Organisms: Escherichia coli
Substrates and products: Nalpha,Nepsilon-diacetyl-Lys-D-Ala-D-Ala + H2O -> Nalpha,Nepsilon-diacetyl-Lys-D-Ala + D-Ala; Nalpha-tert-butoxycarbonyl-Nepsilon-benzyloxycarbonyl-L-Lys-D-Ala-D-Ala + H2O -> Nalpha-tert-butoxycarbonyl-Nepsilon-benzyloxycarbonyl-L-Lys-D-Ala + D-Ala
Inhibitors (-): diisopropyl fluorophosphate (1 mM, 28% inhibition); formaldehyde (1 mM, 53% inhibition); iodoacetamide (1 mM, 20% inhibition); N-Chlorosuccinimide (1 mM, 50% inhibition); Nalpha-tert-butoxycarbonyl-Nepsilon-benzyloxycarbonyl-L-Lys-D-Ala-D-Ala (substrate inhibition above 30 mM); NEM (1 mM, complete inhibition); p-hydroxymercuribenzoate (1 mM, complete inhibition); phenylboronic acid (1 mM, 26% inhibition)
pH optimum: 9-10
pH range: 8-11 (pH 8: about 50% of maximal activity, pH 11: about 50% of maximal activity)
Stability: without stabilization dilution of the enzyme to 10 nM results in a 97% loss of activity, whereas with stabilization by bovine serum albumin less than 10% loss of activity is observed
Names used: PBP 5; penicillin-binding protein 5

Davies, C.; White, S.W.; Nicholas, R.A. Crystal structure of a deacylation-defective mutant of penicillin-binding protein 5 at 2.3-A resolution (2001), J. Biol. Chem., 276, 616-623.
Organisms: Escherichia coli
Substrates and products: the enzyme forms a covalent acyl-enzyme complex with beta-lactam antibiotics
Variants: G105D (mutation markedly impairs the beta-lactamase activity, with only minor effects on acylation, and promotes accumulation of a covalent complex with peptide substrates)
Crystal structure: three dimensional structure of the G105D mutant enzyme at 2.3 A resolution
Names used: penicillin-binding protein 5

Nicholas, R.A.; Krings, S.; Tomberg, J.; Nicola, G.; Davies, C. Crystal structure of wild-type penicillin-binding protein 5 from Escherichia coli: implications for deacylation of the acyl-enzyme complex (2003), J. Biol. Chem., 278, 52826-52833.
Organisms: Escherichia coli
Substrates and products: forms a covalent acyl-enzyme complex with beta-lactam antibiotics, high rate of decylation of the acyl-enzyme complex. Direct role for the SXN motif in deacylation of the acyl-enzyme complex. Functioning of this motif is modulated by the 74-90 loop. Ser86 and Ser87 are important for D-alanine carboxypeptidase activity; Nalpha,Nepsilon-diacetyl-L-Lys-D-Ala-D-Ala + H2O -> N,N'-diacetyl-L-Lys-D-Ala + D-Ala
KM: the ratio of turnover number to Km-value for the substrate Nalpha,Nepsilon-diacetyl-L-Lys-D-Ala-D-Ala is 32/M*s for the wild-type enzyme, 3.9/M*s for the S86A mutant, 2.0/M*s for the S87A mutant and 2.6/M*s for the S86A/S87A mutant enzyme
kcat: the ratio of turnover number to Km-value for the substrate Nalpha,Nepsilon-diacetyl-L-Lys-D-Ala-D-Ala is 32/M*s for the wild-type enzyme, 3.9/M*s for the S86A mutant, 2.0/M*s for the S87A mutant and 2.6/M*s for the S86A/S87A mutant enzyme
Variants: DELTA74-90 (deletion of the 74-90 loop markedly diminishes the deacylation rate of penicillin G with a minimal impact on acylation, and abolishes D-alanine carboxypeptidase activity); G105D (mutation markedly impairs deacylation with only minor effects on acylation, and abolishes D-alanine carboxypeptidase activity); S86A (mutation has little effect on the interaction of the protein with penicillin G, acylation rate constants are nearly identical to wild-type enzyme. The ratio of turnover number to Km-value for the substrate N,NĀ-diacetyl-L-Lys-D-Ala-D-Ala is 12% of the wild-type ratio); S86A/S87A (mutation has little effect on the interaction of the protein with penicillin G, acylation rate constants are nearly identical to wild-type enzyme. The ratio of turnover number to Km-value for the substrate N,NĀ-diacetyl-L-Lys-D-Ala-D-Ala is 8.1% of the wild-type ratio); S87A (mutation has little effect on the interaction of the protein with penicillin G, acylation rate constants are nearly identical to wild-type enzyme. The ratio of turnover number to Km-value for the substrate N,NĀ-diacetyl-L-Lys-D-Ala-D-Ala is 6.3% of the wild-type ratio)
Crystal structure: vapor diffusion hanging drop technique. Three-dimensional structure of a soluble form of wild-type enzyme at 1.85 A resolution and structure of the G105D mutant form at 1.9 A resolution
Names used: PBP 5; penicillin-binding protein 5

Hesek, D.; Suvorov, M.; Morio, K.; Lee, M.; Brown, S.; Vakulenko, S.B.; Mobashery, S. Synthetic peptidoglycan substrates for penicillin-binding protein 5 of Gram-negative bacteria (2004), J. Org. Chem., 69, 778-784.
Organisms: Escherichia coli
Substrates and products: N-(N-acetyl-1-O-methyl-beta-muramoyl)-L-alanyl-D-gamma-glutamyl-L-lysyl-D-alanyl-D-alanine + H2O -> N-(N-acetyl-1-O-methyl-beta-muramoyl)-L-alanyl-D-gamma-glutamyl-L-lysyl-D-alanine + D-Ala; N-[N-acetyl-4-O-[2-(acetylamino)-2-deoxy-beta-D-glucopyranosyl]-1-O-methyl-beta-muramoyl]-L-alanyl-D-gamma-glutamyl-L-lysyl-D-alanyl-D-alanine + H2O -> N-[N-acetyl-4-O-[2-(acetylamino)-2-deoxy-beta-D-glucopyranosyl]-1-O-methyl-beta-muramoyl]-L-alanyl-D-gamma-glutamyl-L-lysyl-D-alanine + D-Ala
KM: 3.5 mM for N-(N-acetyl-1-O-methyl-beta-muramoyl)-L-alanyl-D-gamma-glutamyl-L-lysyl-D-alanyl-D-alanine (pH 7.5, 25°C); 3.7 mM for N-[N-acetyl-4-O-[2-(acetylamino)-2-deoxy-beta-D-glucopyranosyl]-1-O-methyl-beta-muramoyl]-L-alanyl-D-gamma-glutamyl-L-lysyl-D-alanyl-D-alanine (pH 7.5, 25°C)
kcat: 0.9 s-1 for N-(N-acetyl-1-O-methyl-beta-muramoyl)-L-alanyl-D-gamma-glutamyl-L-lysyl-D-alanyl-D-alanine (pH 7.5, 25°C); 1.1 s-1 for N-[N-acetyl-4-O-[2-(acetylamino)-2-deoxy-beta-D-glucopyranosyl]-1-O-methyl-beta-muramoyl]-L-alanyl-D-gamma-glutamyl-L-lysyl-D-alanyl-D-alanine (pH 7.5, 25°C)
Cloning: membrane anchor of the protein is removed and the enzyme is obtained as a soluble protein
Names used: PBP5; penicillin-binding protein 5

Reynolds, P.E.; Ambur, O.H.; Casadewall, B.; Courvalin, P. The VanY(D) DD-carboxypeptidase of Enterococcus faecium BM4339 is a penicillin-binding protein (2001), Microbiology, 147, 2571-2578.
Organisms: Enterococcus faecium, Enterococcus faecium BM4339
Protein: BM4339 [Enterococcus faecium, Enterococcus faecium BM4339]
Natural substrates and products: UDP-MurNAc-L-Ala-D-Glu-L-Lys-D-Ala-D-Ala + H2O -> UDP-MurNAc-L-Ala-D-Glu-L-Lys-D-Ala + D-Ala [Enterococcus faecium, Enterococcus faecium BM4339]
Substrates and products: penicillin-binding protein [Enterococcus faecium, Enterococcus faecium BM4339]
Inhibitors (-): benzylpenicillin (IC50: 0.00002 mg/ml, inhibition of the enzyme influences production of peptidoglycan precursors internally) [Enterococcus faecium]
Localisation: membrane (membrane-bound, the active site is present on the outside surface of the membrane) [Enterococcus faecium]
Names used: VanY(D) DD-carboxypeptidase [Enterococcus faecium]; VanYD [Enterococcus faecium]

Lee, W.; McDonough, M.A.; Kotra, L.P.; Li, Z.H.; Silvaggi, N.R.; Takeda, Y.; Kelly, J.A.; Mobashery, S. A 1.2-.ANG. snapshot of the final step of bacterial cell wall biosynthesis (2001), Proc. Natl. Acad. Sci. USA, 98, 1427-1431.
Organisms: Streptomyces sp.
Protein: P15555
Crystal structure: 1.2 A resolution X-ray structure of cephalosporin bound to the active site of the bifunctional serine type D-alanyl-D-alanine carboxypeptidase/transpeptidase
Names used: D-alanyl-D-alanine carboxypeptidase/transpeptidase; serine type D-alanyl-D-alanine carboxypeptidase/transpeptidase

Beadle, B.M.; Nicholas, R.A.; Shoichet, B.K. Interaction energies between beta-lactam antibiotics and E. coli penicillin-binding protein 5 by reversible thermal denaturation (2001), Protein Sci., 10, 1254-1259.
Organisms: Escherichia coli
Thermal stability: 49 °C (melting temperature (Tm), reversible denaturation in a two-state manner. The binding of beta-lactam antibiotics cefoxitin, cloxacillin, moxalactam, and imipenem all stabilize the enzyme significantly with DELTATm values as high as 4.6°C)
Stability: the binding of beta-lactam antibiotics cefoxitin, cloxacillin, moxalactam, and imipenem all stabilize the enzyme significantly with an increase in melting temperature of up to 4.6°C
Names used: penicillin-binding protein 5

Bochtler, M.; Odintsov, S.G.; Marcyjaniak, M.; Sabala, I. Similar active sites in lysostaphins and D-Ala-D-Ala metallopeptidases (2004), Protein Sci., 13, 854-861.
Organisms: Streptomyces albus
Metals and ions: Zn2+ (tetrahedrally coordinated by two histidines, an aspartate, and a water molecule)
Names used: D-Ala-D-Ala carboxypeptidase

Suginaka, H.; Shimatani, M.; Ogawa, M.; Kotani, S. Effect of piperacillin on D-alanine carboxypeptidase activities from Pseudomonas aeruginosa (1979), J. Gen. Microbiol., 112, 181-183.
Organisms: Pseudomonas aeruginosa
Inhibitors (-): piperacillin

Zervosen, A.; Lu, W.P.; Chen, Z.; White, R.E.; Demuth Jr., T.P.; Fr่re, J.M. Interactions between penicillin-binding proteins (PBPs) and two novel classes of PBP inhibitors, arylalkylidene rhodanines and arylalkylidene iminothiazolidin-4-ones (2004), Antimicrob. Agents Chemother., 48, 961-969.
Organisms: Actinomadura sp., Escherichia coli, Streptomyces sp. R61
Substrates and products: Nalpha,Nepsilon-diacetyl-L-lysyl-D-alanyl-D-alanine + H2O -> D-alanine + Nalpha,Nepsilon-diacetyl-L-lysyl-D-alanine [Actinomadura sp., Streptomyces sp. R61]; S2d thiolester -> ? [Escherichia coli]
Inhibitors (-): arylakylidene imino-thiazolidin-4-ones 10 (86% inhibition) [Escherichia coli]; arylakylidene imino-thiazolidin-4-ones 11 (82% inhibition) [Escherichia coli]; arylakylidene imino-thiazolidin-4-ones 12 (64% inhibition) [Escherichia coli]; arylakylidene imino-thiazolidin-4-ones 13 (83% inhibition) [Escherichia coli]; arylakylidene imino-thiazolidin-4-ones 16 (100% inhibition) [Escherichia coli]; arylakylidene imino-thiazolidin-4-ones 17 (100% inhibition) [Escherichia coli]; arylakylidene imino-thiazolidin-4-ones 18 (96% inhibition) [Escherichia coli]; arylakylidene imino-thiazolidin-4-ones 19 (84% inhibition) [Escherichia coli]; arylakylidene imino-thiazolidin-4-ones 5 (89% inhibition) [Escherichia coli]; arylakylidene imino-thiazolidin-4-ones 6 (92% inhibition) [Escherichia coli]; arylakylidene imino-thiazolidin-4-ones 8 (99% inhibition) [Escherichia coli]; arylakylidene imino-thiazolidin-4-ones 9 (85% inhibition) [Escherichia coli]; arylalkylidene rhodanine derivative 1 (88% inhibition) [Escherichia coli]; arylalkylidene rhodanine derivative 2 (95% inhibition) [Actinomadura sp.]; arylalkylidene rhodanine derivative 2 (94% inhibition) [Escherichia coli]; arylalkylidene rhodanine derivative 2 (75% inhibition) [Streptomyces sp. R61]; arylalkylidene rhodanine derivative 3 (83% inhibition) [Escherichia coli]; arylalkylidene rhodanine derivative 4 (95% inhibition) [Escherichia coli]; no significant inhibition by arylalkylidene rhodanine derivative 1 and 3 respectively and arylakylidene imino-thiazolidin-4-ones 6, 8, 13, 16, 17 and 19 respectively [Actinomadura sp.]; no significant inhibition by arylakylidene imino-thiazolidin-4-ones 7, 14 and 15 respectively [Escherichia coli]; no significant inhibition by arylalkylidene rhodanine derivative 1, 3 and 4 respectively and arylakylidene imino-thiazolidin-4-ones 5 to 19 [Streptomyces sp. R61]; penicillin G (100% inhibition) [Actinomadura sp., Escherichia coli, Streptomyces sp. R61]
Names used: DD-Carboxypeptidase [Escherichia coli]; DD-peptidase [Actinomadura sp., Streptomyces sp. R61]; PBP5 [Escherichia coli]

Diaz, N.; Sordo, T.L.; Suarez, D. Insights into the base catalysis exerted by the DD-transpeptidase from Streptomyces K15: A molecular dynamics study (2005), Biochemistry, 44, 3225 - 3240.
Organisms: Streptomyces sp.
Inhibitors (-): benzylpenicillin
Crystal structure: X-ray structure, the energetically most stable configuration has a neutral Lys213 residue, the K15 active site is characterized by a dense hydrogen-bonding network that interconnects the catalytically relevant residues and some solvent molecules, the hydroxyl group of the nucleophilic serine (Ser35) is located in the oxy-anion-hole formed by the backbone NH groups of Ser35 and Ser216
Names used: DD-transpeptidase; penicillin-binding protein

Llinas, A.; Ahmed, N.; Cordaro, M.; Laws, A.P.; Fr่re, J.M.; Delmarcelle, M.; Silvaggi, N.R.; Kelly, J.A.; Page, M.I. Inactivation of bacterial DD-peptidase by beta-sultams (2005), Biochemistry, 44, 7738-7746.
Organisms: Streptomyces sp. R61
Protein: P15555
Substrates and products: N-benzoyl-D-Ala-thio-D-lactate -> ?; N-benzoyl-D-Ala-thioglycolate -> ?
Inhibitors (-): N-benzoyl-beta-sultam (time-dependent, irreversible active site directed inhibitor, the rate of inactivation is first order with respect to beta-sultam concentration and second order rate constants show dependence on pH); N-p-chloro-beta-sultam; N-p-methoxy-beta-sultam (least effective inhibitor); N-p-nitro-beta-sultam
pH range: 4-9
Crystal structure: by hanging drop vapor diffusion, to 1.1 A resolution
Names used: DD-peptidase

Nicola, G.; Peddi, S.; Stefanova, M.; Nicholas, R.A.; Gutheil, W.G.; Davies, C. Crystal structure of Escherichia coli penicillin-binding protein 5 bound to a tripeptide boronic acid inhibitor: A role for Ser-110 in deacylation (2005), Biochemistry, 44, 8207-8217.
Organisms: Escherichia coli
Protein: dacA (P0AEB2)
Substrates and products: Boc-gamma-D-Glu-L-Lys-(Cbz)-D-Ala-D-Ala -> ?
Inhibitors (-): Boc-gamma-D-Glu-L-Lys-(Cbz)-D-boroAla-(-)-pinanediol (effective inhibitor of the D-alanine CPase activity of PBP5)
Ki: 0.013 mM for Boc-gamma-D-Glu-L-Lys-(Cbz)-D-boroAla-(-)-pinanediol
KM: 6.4 mM for Boc-gamma-D-Glu-L-Lys-(Cbz)-D-Ala-D-Ala
Crystal structure: crystal structure at 1.6 A resolution of PBP5 in complex with a substrate-like peptide boronic acid, suggesting a hydrogen-bonding network, involving Lys-213, Ser-110, and a bridging water molecule, to polarize the hydrolytic water molecule
Names used: D-alanine-carboxypeptidase; PBP5; penicillin-binding protein 5

Kumar, I.; Pratt, R.F. Transpeptidation reactions of a specific substrate catalyzed by the Streptomyces R61 DD-Peptidase: The structural basis of acyl acceptor specificity (2005), Biochemistry, 44, 9961 -9970.
Organisms: Streptomyces sp. R61
Substrates and products: glycyl-L-alpha-amino-epsilon-pimelyl-D-alanyl-D-alanine + H2O -> glycyl-L-alpha-amino-epsilon-pimelyl-D-alanine + D-alanine; glycyl-L-alpha-amino-epsilon-pimelyl-D-alanyl-D-leucine + H2O -> glycyl-L-alpha-amino-epsilon-pimelyl-D-alanine + D-leucine; glycyl-L-alpha-amino-epsilon-pimelyl-D-alanyl-D-norleucine + H2O -> glycyl-L-alpha-amino-epsilon-pimelyl-D-alanine + D-norleucine; glycyl-L-alpha-amino-epsilon-pimelyl-D-alanyl-glycine + H2O -> glycyl-L-alpha-amino-epsilon-pimelyl-D-alanine + glycine; glycyl-L-alpha-amino-epsilon-pimelyl-D-alanyl-glycyl-L-alanine + H2O -> ?; glycyl-L-alpha-amino-epsilon-pimelyl-D-alanyl-glycyl-L-leucine + H2O -> ?; glycyl-L-alpha-amino-epsilon-pimelyl-D-alanyl-glycyl-L-phenylalanine + H2O -> ?
pH range: 7.6-8.9 (effectiveness of D-alanine as an acceptor increases with pH)
Names used: D-alanyl-D-alanine-carboxypeptidase; DD-peptidase

Kumar, I.; Pratt, R.F. Transpeptidation reactions of a specific substrate catalyzed by the Streptomyces R61 DD-peptidase: Characterization of a chromogenic substrate and acyl acceptor design (2005), Biochemistry, 44, 9971 -9979.
Organisms: Streptomyces sp. R61
Substrates and products: 3-(N-glycyl-L-cysteinyl)-propanoyl-D-alanyl-D-thiolactate + H2O -> 3-(N-glycyl-L-cysteinyl)-propanoyl-D-alanine + D-thiolactate (very efficient substrate for R61 DD-peptidase)
Activators (+): aminomalon-(N-ethyl)amide (dual function acceptor, which is particularly effective); aminomalon-(N-phenethyl)amide (dual function acceptor, which is particularly effective); D-phenylalanine (most effective D-amino acid and dipeptide acceptor, respectively); Gly-L-Phe (most effective D-amino acid and dipeptide acceptor, respectively); N-ethyl-D-asparagine (less effective acceptor)
Inhibitors (-): alpha-N-glycyl-epsilon-N-acetyl-L-lysine (inhibits hydrolysis of 3-(N-glycyl-L-cysteinyl)-propanoyl-D-alanyl-D-thiolactate); epsilon-N-glycyl-alpha-N-acetyl-L-alanyl-D-isoglutaminyl-L-lysine (inhibits hydrolysis of 3-(N-glycyl-L-cysteinyl)-propanoyl-D-alanyl-D-thiolactate); N-(glycyl)-D,L-alpha-aminocaprylic acid (inhibits hydrolysis of 3-(N-glycyl-L-cysteinyl)-propanoyl-D-alanyl-D-thiolactate)
KM: 0.004 mM for 3-(N-glycyl-L-cysteinyl)-propanoyl-D-alanyl-D-thiolactate
kcat: 42 s-1 for 3-(N-glycyl-L-cysteinyl)-propanoyl-D-alanyl-D-thiolactate
Names used: DD-peptidase; penicillin-binding protein

Kikuchi, H.; Kim, S.; Watanabe, K.; Watarai, M. Brucella abortus d-alanyl-d-alanine carboxypeptidase contributes to its intracellular replication and resistance against nitric oxide (2006), FEMS Microbiol. Lett., 259, 120-125.
Organisms: Brucella abortus
Protein: 544 Brucella abortus biovar 1 strain and strain K23
Storage: -75°C
Purification: by RNA purification kit
Application: medicine (Brucella spp. cause abortion in domestic animals and undulant fever in humans, DAP contributes to resistance against NO, which is required for the intracellular growth of the bacterium)
Names used: D-alanyl-D-alanine carboxypeptidase; DAP

Priyadarshini, R.; Popham, D.L.; Young, K.D. Daughter cell separation by penicillin-binding proteins and peptidoglycan amidases in Escherichia coli (2006), J. Bacteriol., 188, 5345-5355.
Organisms: Escherichia coli
Protein: wild type strain CS109
Variants: PBP5 mutants produce cells with higher levels of pentapeptides, amidase C mutants produce higher percentage of cells in chains as compared to amidase A mutants and amidase B mutants, lack of PBP5 increases chaining of amidase mutants, reinserting of wild-type PBP5 in amidase mutants exhibits decreased chaining, amidase A mutants and amidase C mutants with lack of PBP5 produce twisted chains, additional deletion of amiB revealed extraordinarily long, convoluted and twisted chains, thus contributing to this phenotype
Names used: DD-peptidase; PBP5

Morlot, C.; Pernot, L.; Le Gouellec, A.; Di Guilmi, A.M.; Vernet, T.; Dideberg, O.; Dessen, A. Crystal structure of a peptidoglycan synthesis regulatory factor (PBP3) from Streptococcus pneumoniae (2005), J. Biol. Chem., 280, 15984-15991.
Organisms: Streptomyces pneumoniae
Substrates and products: N,N'-diacetyl-L-Lys-D-Ala-D-Ala + H2O -> ?
Inhibitors (-): (3H)benzylpenicillin; N,N-diacetyl-L-Lys-D-Ala-D-Ala (inhibition of PBP3 by its own substrate above a ligand concentration of 15 mM); penicillin
Subunits: monomer (multiwavelength anomalous diffraction)
Crystal structure: by hanging drop vapor diffusion, to 2.8 A resolution, PBP3 folds into an NH2-terminal,D,D-carboxypeptidase-like domain and a COOH-terminal, elongated beta-rich region
Names used: D-Ala-D-Ala(D,D) carboxypeptidase; PBP3; penicillin-binding protein

Sauvage, E.; Herman, R.; Petrella, S.; Duez, C.; Bouillenne, F.; Fr่re, J.M.; Charlier, P. Crystal structure of the Actinomadura R39 DD-peptidase reveals new domains in penicillin-binding proteins (2005), J. Biol. Chem., 280, 31249-31256.
Organisms: Actinomadura sp., Escherichia coli
Inhibitors (-): beta-lactam (R39 has a high beta-lactam binding activity) [Actinomadura sp.]
Crystal structure: by hanging drop vapor diffusion, at 1.8 A and 2.4 A resolution, R39 structure is composed of one penicillin binding domain and two unknown domains, the R39 active site does not undergo a great structural deformation upon beta-lactam binding [Actinomadura sp.]
Names used: DD-peptidase [Escherichia coli, Actinomadura sp.]; PBP [Actinomadura sp.]; PBP5 [Escherichia coli]; penicillin-binding protein [Escherichia coli, Actinomadura sp.]

Silvaggi, N.R.; Josephine, H.R.; Kuzin, A.P.; Nagarajan, R.; Pratt, R.F.; Kelly, J.A. Crystal structures of complexes between the R61 DD-peptidase and peptidoglycan-mimetic beta-lactams: a non-covalent complex with a "perfect penicillin" (2005), J. Mol. Biol., 345, 521-533.
Organisms: Streptomyces sp. R61
Protein: P15555
Inhibitors (-): benzylpenicillin (classical non-specific beta-lactam); cephalosporin (with glycyl-L-alpha-amino-epsilon-pimelyl side-chain, this beta lactam might be a better antibiotic than a non-specific counterpart); cephalosporin C (classical non-specific beta-lactam); penicillin (having the glycyl-L-alpha-amino-epsilon-pimelyl side-chain of Streptomyces strain R61 peptidoglycan, this beta lactam might be the perfect antibiotic as compared to a non-specific counterpart)
Crystal structure: by hanging-drop, vapor-diffusion method, to 1.5 A resolution, X-ray structure of non-covalent and covalent complexes of beta-lactams with DD-peptidase
Application: medicine (clinical defense against bacterial infections, DD-peptidases are the killing targets of beta-lactams)
Names used: D-alanyl-D-alanine-transpeptidase; DD-peptidase

Nagarajan, R.; Pratt, R.F. Synthesis and evaluation of new substrate analogues of Streptomyces R61 DD-peptidase: Dissection of a specific ligand (2004), J. Org. Chem., 69, 7472-7478.
Organisms: Streptomyces sp. R61
Substrates and products: 2-(N-glycyl-L-cysteinyl)acetyl-D-alanyl-D-alanine + H2O -> 2-(N-glycyl-L-cysteinyl)acetyl-D-alanine + D-alanine; 3-(N-acetyl-L-cysteinyl)propanoyl-D-alanyl-D-alanine + H2O -> 3-(N-acetyl-L-cysteinyl)propanoyl-D-alanine + D-alanine; 3-(N-glycyl-cysteaminyl)propanoyl-D-alanyl-D-alanine + H2O -> 3-(N-glycyl-cysteaminyl)propanoyl-D-alanine + D-alanine; 3-(N-glycyl-L-cysteinyl)butanoyl-D-alanyl-D-alanine + H2O -> 3-(N-glycyl-L-cysteinyl)butanoyl-D-alanine + D-alanine; 3-(N-glycyl-L-cysteinyl)propanoyl-D-alanyl-D-alanine + H2O -> 3-(N-glycyl-L-cysteinyl)propanoyl-D-alanine + D-alanine; glycyl-L-alpha-amino-epsilon-pimelyl-D-alanyl-D-alanine + H2O -> glycyl-L-alpha-amino-epsilon-pimelyl-D-alanine + D-alanine
Inhibitors (-): 3-(N-glycyl-L-cysteinyl)-N-ethylpropionamide
Ki: 1.02 mM for 3-(N-glycyl-L-cysteinyl)-N-ethylpropionamide
KM: 0.0079 mM for glycyl-L-alpha-amino-epsilon-pimelyl-D-alanyl-D-alanine; 0.26 mM for 3-(N-glycyl-L-cysteinyl)propanoyl-D-alanyl-D-alanine; 0.48 mM for 3-(N-glycyl-L-cysteinyl)butanoyl-D-alanyl-D-alanine; 0.86 mM for 2-(N-glycyl-L-cysteinyl)acetyl-D-alanyl-D-alanine; 1.28 mM for 3-(N-acetyl-L-cysteinyl)propanoyl-D-alanyl-D-alanine; 3 mM for 3-(N-glycyl-cysteaminyl)propanoyl-D-alanyl-D-alanine
kcat: 0.17 s-1 for 2-(N-glycyl-L-cysteinyl)acetyl-D-alanyl-D-alanine; 0.25 s-1 for 3-(N-acetyl-L-cysteinyl)propanoyl-D-alanyl-D-alanine; 0.27 s-1 for 3-(N-glycyl-L-cysteinyl)butanoyl-D-alanyl-D-alanine; 2.4 s-1 for 3-(N-glycyl-cysteaminyl)propanoyl-D-alanyl-D-alanine; 48 s-1 for 3-(N-glycyl-L-cysteinyl)propanoyl-D-alanyl-D-alanine; 69 s-1 for glycyl-L-alpha-amino-epsilon-pimelyl-D-alanyl-D-alanine
Names used: DD-peptidase